# Defensin Superfamily (Transporter Classification Database)

Chen, J.S., V. Reddy, J.H. Chen, M.A. Shlykov, W.H. Zheng, J. Cho, M.R. Yen, and M.H. Saier, Jr. (2011). Phylogenetic characterization of transport protein superfamilies: superiority of SuperfamilyTree programs over those based on multiple alignments. J. Mol. Microbiol. Biotechnol. 21: 83-96. The Defensin SF may be distantly related to the Huwentoxin SF.
1.C.19 - The Defensin (Defensin) Family
1.C.45 - The Plant Defensin (Plant Defensin) Family
1.C.47 - The Insect/Fungal Defensin (Insect/Fungal Defensin) Family
1.C.85 - The Pore-Forming β-Defensin (β-Defensin) Family
8.B.1 - The Long (4C-C) Scorpion Toxin (L-ST) Superfamily
8.B.2 - The Short Scorpion Toxin (S-ST) Superfamily
8.B.7 - The Cl- Channel Peptide Inhibitor (GaTx1) Family
8.B.8 - The α-KTx15 scorpion toxin (α-KTx15) Family